Candidate Homo sapiens genes, from OCR of the figure and alias matching: TRADD, TRIP12, MDM2

Caption: Schematic representation of TRIP12, ARF, and P53 pathway. On the left, TRIP12 controls ARF and indirectly P53 ubiquitination degradation by proteasome, while TRIP12 participates in cell cycle progression [,,,]. On the right, ARF is protected from TRIP12 when bound to nucleophosmin (NPM)/nucleostemin (NS) and localized in the nucleolus. Moreover, in the nucleoplasm, TRIP12 is sequestered by different proteins (in the presence of NS or TRADD and in high level c-MYC condition), blocking its interaction with ARF. ARF binds and inhibits MDM2, which leads to P53 accumulation and cell cycle arrest.
Paper: E3 Ubiquitin Ligase TRIP12: Regulation, Structure, and Physiopathological Functions. Manon Brunet, et al. Int J Mol Sci. 2020 Nov;21(22):8515. PMC7697007, F6
Pathway figure: TRIP12, ARF, and P53 pathway
